Nicotine
Chlorocebus sabaeus, Comparative Toxicogenomics Database, MeSH D009538

Nicotine results in decreased expression of mRNA:
- CYP2A6 (PMID 22935730)

Nicotine results in increased expression of protein:
- CYP2B6 (PMID 22935730)

Interactions in context:
- [Nicotine co-treated with Ethanol] results in decreased expression of and results in decreased activity of CYP2A6 protein (PMID 22935730)
- [Nicotine co-treated with Ethanol] results in decreased expression of CYP2A6 mRNA (PMID 22935730)
- Nicotine results in decreased expression of and results in decreased activity of CYP2A6 protein (PMID 22935730)
- [Nicotine co-treated with Ethanol] results in increased expression of CYP2B6 protein (PMID 22935730)
